Kinetic measurements of one enzymatic reaction
Homo sapiens: beta-ketoacyl-acyl-carrier-protein synthase I (EC 2.3.1.41), OXSM (Q9NWU1). Source: Cloning, expression, and characterization of the human mitochondrial beta-ketoacyl synthase. Complementation of the yeast CEM1 knock-out strain (PMID 15668256).
  - forward direction; rate law Michaelis-Menten; recombinant; pH 6.8, 37 °C; concentration(unknown compound) 2.7e-08 M, Km(Tetradecanoyl-[acp]) 5.08e-05 ± 6.6e-06 M, concentration(Tetradecanoyl-[acp]) 1e-06 to 5e-05 M, kcat/Km(Tetradecanoyl-[acp]) 0.001667 M^-1 s^-1, Vmax 1.917e-06 ± 1.367e-07 mol s^-1 g^-1

Reaction: Malonyl-[acyl-carrier protein] + Tetradecanoyl-[acp] <-> CO2 + Holo-[acyl-carrier protein] + 3-Oxohexadecanoyl-[acp] (SABIO-RK)